Target: NDUFB3
Organism: Homo sapiens
Identifier: O43676
Protein name: NADH dehydrogenase [ubiquinone] 1 beta subcomplex subunit 3

Regulation collected from pathway and interaction resources:
1. FOXP3 (Forkhead box protein P3) regulates transcription of NDUFB3 [HTRIdb; PMID 20554955]
2. Binding partners, no direction known: ATP5F1C [HPRD, SPIKE; PMID 16169070]

Intercellular roles and location: intracellular, transmembrane, transmembrane predicted